Benzoate degradation in Mycobacterium tuberculosis
Subsystem of Rienksma2014 - Genome-scale constraint-based metabolic model of M.tuberculosis (BioModels MODEL1411110000), a genome-scale metabolic model of Mycobacterium tuberculosis. It holds 1 reaction and 1 gene.

1. R03470 (OELAC), EC 4.1.1.44
   2-Carboxy-2,5-dihydro-5-oxofuran-2-acetate <-> CO2 + 2-Oxo-2,3-dihydrofuran-5-acetate  (cytoplasm)
   Genes: Rv0771